XMP biosynthesis via salvage pathway in Streptococcus mitis

Class: Purine metabolism

Sub-pathway: XMP from xanthine
Step 1 of 1: Xanthine phosphoribosyltransferase, gene xpt, UniProt Q9ZEE3, EC 2.4.2.22
  XMP + diphosphate = xanthine + 5-phospho-alpha-D-ribose 1-diphosphate [RHEA:10800]
  Location: Cytoplasm
